Amino-acid Bayesian tree showing basal metazoan repertoire of type II/I receptors
Emergence, development and diversification of the TGF-β signalling pathway within the animal kingdom. Lukasz Huminiecki, et al. BMC Evol Biol. 2009;9:28-28. PMC2657120, F5

Amino-acid Bayesian tree showing basal metazoan repertoire of type II/I receptors. Trichoplax adhaerens (prefix Ta – in blue), Nematostella vectensis (in green) and fly proteins (Babo, Tkv, Sax, Put, wit) are shown. N. vectensis sequences were retrieved from GenBank: type I receptors – EDO30434, EDO41833, EDO49083; type II receptors – EDO41379, and EDO49370 (with splice variant AAS77521). The tree is rooted using EDO41379. Branch lengths are shown in red. Node probabilities are shown in black.

Automatic matches of the figure's words to Drosophila melanogaster gene names (unchecked): wit, babo, tkv, sax, put
